Systematic autoimmune activation in RA
Collagen Induced Arthritis in DBA/1J Mice Associates with Oxylipin Changes in Plasma. Min He, et al. Mediators Inflamm. 2015;2015:543541. PMC4641941, F4

A systematic autoimmune activation in RA. Appearance of proinflammatory cytokines (IL-1β and IL-6, TNFα) as well as the appearance of ROS in RA. The cytokines normally induce the apoptosis via the caspase pathway but also inhibit apoptosis through degradation IκB activating nuclear factor-κB (NF-κB), which consequently translocate to the nucleus upregulating the antiapoptotic genes (BcL2 and BcL-xL). The activated NF-κB then can also further enhance the production of proinflammatory cytokines and chemokines as well as COX-II enzyme. (b) Upregulated oxylipin response. During RA increased levels of AA derived prostaglandins and HETEs are detected. 8- and 12-HETE are able to activate NF-κB exasperating RA. Due to increased levels of ROS, DHA derived peroxidation products are also found. (c) Dysregulated anti-inflammatory response. LA derived oxylipins including HODEs, KODEs, TriHOMEs, DiHOMEs, and EpOMEs are ligands of peroxisome proliferator-activated receptor- (PPAR-) γ. Due to decreased levels of these anti-inflammatory oxylipins, the ability of PPAR-γ to inhibit the activation of NF-κB and indirectly affect apoptosis is diminished.
